Reaction: S-Adenosyl-L-methionine + Cyanidin <-> S-Adenosyl-L-homocysteine + Peonidin (SABIO-RK)

Vitis vinifera: flavonoid 3',5'-methyltransferase (EC 2.1.1.267), FAOMT (C7AE94). Source: A novel cation-dependent O-methyltransferase involved in anthocyanin methylation in grapevine (PMID 19525322).
  S-Adenosyl-L-methionine + Cyanidin => Peonidin + S-Adenosyl-L-homocysteine; tissue berry; rate law Michaelis-Menten; recombinant; pH 7.5; kcat/Km(Cyanidin) 1135 ± 93 M^-1 s^-1, concentration(S-Adenosyl-L-methionine) 0.0001 M, concentration(Cyanidin) 3e-06 to 0.0005 M, kcat 0.084 ± 0.002 s^-1, Km(Cyanidin) 7.4e-05 ± 2e-06 M, concentration(unknown compound) 0.008 mg/ml